Organism: Bacteroides uniformis ATCC 8492
Source: RegPrecise 3
Regulator type: Transcription factor
Regulation mode: repressor
Size: 2 genes in 1 operons
Method: comparative genomics reconstruction; positions are relative to the first gene's start codon

Regulated operons:
- feoB-BF1354. Site: ATTTAAAAACATTCTAAAT at -22 (score 6.6). Genes: feoB (BACUNI_04461): Ferrous iron transport protein B; BF1354 (BACUNI_04460): hypothetical protein.

Regulon: Fur regulon
Biological process: Iron homeostasis
Effector: Iron ion, (Fe2+)
Regulator family: FUR
Regulator locus tag: BACUNI_01124
Regulog: Fur - Bacteroidaceae
